MNXR200210: reaction in the MetaNetX namespace

Reaction: UDP (MNXM1102128) + cucurbitacin C 3-O-beta-D-glucopyranoside (MNXM1559972) + H(+) (MNXM1) = UDP-alpha-D-glucose (MNXM1364019) + Cucurbitacin C (MNXM1369681)
Mass and charge balanced.
Compounds:
- UDP (MNXM1102128; chebi:58223), C9H11N2O12P2, charge -3, SMILES O=C1C=CN([C@@H]2O[C@H](COP(=O)([O-])OP(=O)([O-])[O-])[C@@H](O)[C@H]2O)C(=O)N1
- cucurbitacin C 3-O-beta-D-glucopyranoside (MNXM1559972; metacycM:CPD-26255), C38H58O13, charge 0, SMILES CC(=O)OC(C)(C)/C=C/C(=O)[C@](C)(O)[C@H]1[C@H](O)C[C@@]2(C)[C@@H]3CC=C4[C@@H](CC[C@H](O[C@@H]5O[C@H](CO)[C@@H](O)[C@H](O)[C@H]5O)C4(C)C)[C@]3(CO)C(=O)C[C@]12C
- H(+) (MNXM1; mnx:PROTON), H, charge 1, SMILES [H+]
- UDP-alpha-D-glucose (MNXM1364019; chebi:58885), C15H22N2O17P2, charge -2, SMILES O=C1C=CN([C@@H]2O[C@H](COP(=O)([O-])OP(=O)([O-])O[C@H]3O[C@H](CO)[C@@H](O)[C@H](O)[C@H]3O)[C@@H](O)[C@H]2O)C(=O)N1
- Cucurbitacin C (MNXM1369681; chebi:3942), C32H48O8, charge 0, SMILES CC(=O)OC(C)(C)/C=C/C(=O)[C@](C)(O)[C@H]1[C@H](O)C[C@@]2(C)[C@@H]3CC=C4[C@@H](CC[C@H](O)C4(C)C)[C@]3(CO)C(=O)C[C@]12C
EC numbers: 2.4.1

The same reaction in each source database:
- MetaCyc RXN-23689: UDP-alpha-D-glucose + cucurbitacin C => cucurbitacin C 3-O-beta-D-glucopyranoside + UDP + H+
